Published model iCB925: Methylglyoxal Metabolism
Organism: an organism that the file does not name
5 reactions and 7 genes.
The model file names no subsystems; reactions are grouped by the subsystem or pathway that their identifiers have in BiGG, VMH, KEGG or MetaCyc, so a group may be only a fragment of its pathway.

1. Hydroxyacylglutathione hydrolase, EC 3.1.2.6
   h2o + lgt-S => gthrd + h + lac-D  (cytoplasm)
   Genes: Cbei_0688 or Cbei_1542

2. Lactoylglutathione lyase, EC 4.4.1.5
   lgt-S <=> gthrd + mthgxl  (cytoplasm)
   Genes: Cbei_3233 or Cbei_3437

3. Aldose reductase (methylglyoxal), EC 1.1.1, 1.1.1.-
   h + mthgxl + nadph <=> acetol + nadp  (cytoplasm)
   Genes: Cbei_2421

4. Lacaldehyde reductase (R-propane-1,2-diol forming), EC 1.1.1.77
   h + lald-D + nadh <=> 12ppd-R + nad  (cytoplasm)
   Genes: Cbei_0455

5. Methylglyoxal synthase, EC 4.2.3.3
   dhap => mthgxl + pi  (cytoplasm)
   Genes: Cbei_0026

Genes: Cbei_2421, Cbei_0688, Cbei_1542, Cbei_0455, Cbei_3233, Cbei_3437, Cbei_0026